RHEA:53568: 12,13-epoxy-(9Z)-octadecenoate + reduced [NADPH--hemoprotein reductase] + O2 = 18-hydroxy-12,13-epoxy-(9Z)-octadecenoate + oxidized [NADPH--hemoprotein reductase] + H2O + H(+)

Left side:
- 12,13-epoxy-(9Z)-octadecenoate [vernolate]: CHEBI:84026; formula C18H31O3, charge -1; SMILES CCCCCC1OC1C/C=C\CCCCCCCC(=O)[O-]
- reduced [NADPH--hemoprotein reductase]: GENERIC:11964; reactive part FMNH2 (CHEBI:57618)
- O2 [dioxygen]: CHEBI:15379; formula O2, charge 0; SMILES O=O
Right side:
- 18-hydroxy-12,13-epoxy-(9Z)-octadecenoate [12,13-epoxy-18-hydroxy-(9Z)-octadecenoate]: CHEBI:137469; formula C18H31O4, charge -1; SMILES O=C([O-])CCCCCCC/C=C\CC1OC1CCCCCO
- oxidized [NADPH--hemoprotein reductase]: GENERIC:11965; reactive part FMN (CHEBI:58210)
- H2O [water]: CHEBI:15377; formula H2O, charge 0; SMILES O
- H(+) [hydron]: CHEBI:15378; formula H, charge 1; SMILES [H+]
Reaction SMILES (left to right): CCCCCC1OC1C/C=C\CCCCCCCC(=O)[O-].CC1=C(C)C=C2C(=C1)NC1=C(NC(=O)NC1=O)N2C[C@H](O)[C@H](O)[C@H](O)COP(=O)([O-])[O-].O=O>>O=C([O-])CCCCCCC/C=C\CC1OC1CCCCCO.CC1=C(C)C=C2C(=C1)/N=C1/C(=O)[N-]C(=O)N=C1N2C[C@H](O)[C@H](O)[C@H](O)COP(=O)([O-])[O-].[H]O[H].[H+]
Status: approved, chemically balanced.

Enzymes curated in Swiss-Prot (2 proteins, 1 organisms):
- Homo sapiens (Human): CYP4F2, Cytochrome P450 4F2 (P78329; physiological direction left-to-right; experimental; PMID:15145985); CYP4F3, Cytochrome P450 4F3 (Q08477; physiological direction left-to-right; experimental; PMID:15145985)

Literature: PMID:15145985
